E3 ubiquitin ligase: BIRC2 (baculoviral IAP repeat containing 2)
Species: Homo sapiens
Database: UbiBrowser, known E3 ligase substrates
Description: E3 family: RING

Substrates (27):
- TANK (TRAF family member associated NFKB activator): PMID 22199232
- MAP3K2 (mitogen-activated protein kinase kinase kinase 2): we detected that XIAP and cIAP1 conjugate predominantly K63-linked ubiquitin chains to MEKK2 and MEKK3 both in vitro and in vivo (Fig 3C–E and Supplementary Fig S3D–F).; PMID 24975362
- RIPK4 (receptor interacting serine/threonine kinase 4): cIAP1/2 are direct E3 ligases conjugating diverse types of ubiquitin chains to receptor interacting proteins kinases 1 to 4 (RIP1-4).; PMID 21931591
- TRAF6 (TNF receptor associated factor 6): PMID 20097753
- RIPK1 (receptor interacting serine/threonine kinase 1): PMID 18570872
- RAC1 (Rac family small GTPase 1): PMID 22117219
- TRAF1 (TNF receptor associated factor 1): Polyubiquitinated by BIRC2 and/or BIRC3, leading to its subsequent proteasomal degradation
- MAP3K5 (mitogen-activated protein kinase kinase kinase 5): Tumor necrosis factor receptor 2 signaling induces selective c-IAP1-dependent ASK1 ubiquitination and terminates mitogen-activated protein kinase signaling; PMID 17220297
- PGAM5 (PGAM family member 5, mitochondrial serine/threonine protein phosphatase): PMID 23201124
- MAD1L1 (mitotic arrest deficient 1 like 1): Here we show that c-IAP1 catalyzes ubiquitination of Max-dimerization protein-1 (Mad1), a cellular antagonist of Myc; PMID 18082613
- PCSK9 (proprotein convertase subtilisin/kexin type 9): PMID 23085658
- DIABLO (diablo IAP-binding mitochondrial protein): Here we show that Smac/DIABLO, a mammalian functional homolog of Reaper/Hid/Grim, selectively causes the rapid degradation of c-IAP1 and c-IAP2 but not XIAP and Livin in HeLa cells, although it efficiently promotes the auto-ubiquitination of them all; PMID 14960576
- CSE1L (chromosome segregation 1 like): PMID 26668314
- RIPK2 (receptor interacting serine/threonine kinase 2): cIAP1/2 are direct E3 ligases conjugating diverse types of ubiquitin chains to receptor interacting proteins kinases 1 to 4 (RIP1-4).; PMID 21931591
- MAP3K14 (mitogen-activated protein kinase kinase kinase 14): Through their ubiquitin E3 ligase activities c-IAP1 and c-IAP2 promote proteasomal degradation of NIK, the central ser/thr kinase in the noncanonical NF-kappaB pathway; PMID 18022362
- IKBKE (inhibitor of nuclear factor kappa B kinase subunit epsilon): PMID 23453969
- MAP3K3 (mitogen-activated protein kinase kinase kinase 3): we detected that XIAP and cIAP1 conjugate predominantly K63-linked ubiquitin chains to MEKK2 and MEKK3 both in vitro and in vivo (Fig 3C–E and Supplementary Fig S3D–F).; PMID 24975362
- CASP8 (caspase 8): PMID 22199232
- CASP3 (caspase 3): PMID 22199232
- TRAF2 (TNF receptor associated factor 2): Here, we compared the structural features of cIAP1 responsible for its interactions with two known target proteins, TRAF2 and SMAC; PMID 16282325
- TRAF3 (TNF receptor associated factor 3): PMID 20097753
- IKBKG (inhibitor of nuclear factor kappa B kinase regulatory subunit gamma): LUBAC is proposed to be recruited to the TNF-R1 signaling complex (TNF-RSC) following polyubiquitination of TNF-RSC components by BIRC2 and/or BIRC3 and to conjugate linear polyubiquitin to IKBKG and possibly other components contributing to the stability of the complex
- BIRC2 (baculoviral IAP repeat containing 2): PMID 18939944
- RIPK3 (receptor interacting serine/threonine kinase 3): cIAP1/2 are direct E3 ligases conjugating diverse types of ubiquitin chains to receptor interacting proteins kinases 1 to 4 (RIP1-4).; PMID 21931591
- MXD1 (MAX dimerization protein 1): Here we show that c-IAP1 catalyzes ubiquitination of Max-dimerization protein-1 (Mad1), a cellular antagonist of Myc; PMID 18082613
- PACS2 (phosphofurin acidic cluster sorting protein 2): PMID 24633224
- CASP7 (caspase 7): PMID 22199232
